GNG12 (guanine nucleotide binding protein (G protein), gamma 12)
Signalling relations curated in SPIKE. Organism: Homo sapiens.

Member of: G-gamma proteins (family)
Interacts with: ACTN2 (IP) [PMID 16713569]; RIPK3 (Y2H) [PMID 14743216, 17145710]